Caption: The hypothesis includes an assertion (about “motor response inhibition”) and associated evidence. The evidence is derived from a particular publication, which used a specific cognitive task (the Stop Signal Reaction Time test) to measure a specific functional process (which in this example is the cognitive concept “response suppression” according to one author [Poldrack]). The hypothesis suggests that this process is dependent on functioning of a specific corticostriatal pathway, and this circuit (the “indirect pathway”) is linked to a graphical representation of the relevant connectional anatomy. The evidence also includes neuroimaging data, including functional MRI (fMRI) and diffusion tensor imaging (DTI) as supporting links to implicate the neuroanatomic circuit components that are putatively involved in the behavioral process.
Paper: Neuropsychology 3.0: Evidence-Based Science and Practice. Robert M. Bilder. J Int Neuropsychol Soc. ;17(1):7-13. PMC3044645, F2
Pathway figure: Neuropsychology 3.0: Evidence-Based Science and Practice
